Malonyl-CoA biosynthesis in Methylorubrum extorquens (strain DSM 6343 / CIP 106787 / DM4) (Methylobacterium extorquens)

Class: Lipid metabolism

Sub-pathway: malonyl-CoA from acetyl-CoA
Step 1 of 1: Acetyl-coenzyme A carboxylase carboxyl transferase subunit beta, gene accD (METDI5481), UniProt C7CMU4, EC 2.1.3.15
  N(6)-carboxybiotinyl-L-lysyl-[protein] + acetyl-CoA = N(6)-biotinyl-L-lysyl-[protein] + malonyl-CoA [RHEA:54728]
  Location: Cytoplasm
  Evidence for the pathway: by sequence model
